D-ribofuranose 5-phosphate(2-) (Homo sapiens): relations recorded in HumanCyc
The pairs below are inferred automatically from reactions and complexes. Any citations are for those, not for the pair itself.

D-ribofuranose 5-phosphate(2-) is produced from ADP-D-ribose(2-) [PMID 12427752, 12948489, 17052728, 18462755, 21389046, 25692488]; D-ribofuranose [PMID 17585908, 18560757].
D-ribofuranose 5-phosphate(2-) is used to produce pseudouridine 5'-phosphate(2-).
D-ribofuranose 5-phosphate(2-) reacts with uracil.